Snrnp35 (MGI:MGI:1923417)
GO-CAM causal activity model. Organism: Mus musculus.

Other statements:
- Snrnp35 (located in nucleus) [sequence similarity: PMID 18559850]